phosphatidylcholine biosynthesis II

Source: MetaCyc pathway diagram

Processes:
1. SAM + O-phosphoethanolamine => N-methylethanolamine phosphate + H+ + SAH
   catalysed by: P-EAMT; phosphoethanolamine N-methyltransferase
2. SAM + N-methylethanolamine phosphate => SAH + N-dimethylethanolamine phosphate + H+
   catalysed by: phosphoethanolamine N-methyltransferase; P-EAMT
3. N-dimethylethanolamine phosphate + SAM => phosphocholine + H+ + SAH
   catalysed by: P-EAMT; phosphoethanolamine N-methyltransferase
4. H+ + CTP + phosphocholine => CDP-choline + diphosphate
   catalysed by: cholinephosphate cytidylyltransferase (needs or is activated by (indol-3-yl)acetate); LicC (needs or is activated by Mg2+) (inhibited by Ca2+); CCT A; cholinephosphate cytidylyltransferase; choline-phosphate cytidylyltransferase; CTP:phosphocholine cytidylyltransferase/choline kinase
5. a 1,2-diacyl-sn-glycerol + CDP-choline <=> CMP + H+ + a phosphatidylcholine
   catalysed by: CDP-choline:1,2-diacylglycerol cholinephosphotransferase; cholinephosphotransferase 1 (needs or is activated by Mg2+, a phospholipid) (inhibited by CMP, octyl β-D-glucopyranoside, decylglucoside); aminoalcoholphosphotransferase (inhibited by Ca2+, CMP); CDP-choline:1,2-diacylglycerol cholinephosphotransferase (inhibited by CDP-choline, CDP-ethanolamine); aminoalcoholphosphotransferase (inhibited by CMP, Ca2+); hCEPT1 [endoplasmic reticulum membrane]; TDE_0021

Identifier: PWY4FS-2
